Caption: Heat map of DEGs in the photosynthesis pathway in the TY1/T1 comparison group. The horizontal axis is the log2 of the sample (expression value + 1), and the vertical axis is the gene. T1: S1 (river sand) + fresh water. TY1: S1 (river sand) + salt stress
Paper: Different Substrates Drive Differential Responses of Rice to Salt Stress. Hang Zhou, et al. Rice (N Y). 2026;19(NA). PMC12819948, F7
Pathway figure: Heat map of DEGs in the photosynthesis pathway in the TY1/T1 comparison group
